PTP4A1: innate immunity interactions
Curated in InnateDB. Organism: Homo sapiens.

APP interacts with PTP4A1 (physical association). protein array, PMID 21832049
EGR1 interacts with PTP4A1 (physical association; PTP4A1 dna). unspecified method, PMID 9988683; chromatin immunoprecipitation assay, monocyte, peripheral blood, PMID 19374776